A lipid-related gene of Mus musculus (LIPID MAPS Proteome Database).

Summary: This gene is one of three genes in mouse which encode a galactoside 2-L-fucosyltransferase. These genes differ in their developmental- and tissue-specific expression. The encoded type II membrane protein is anchored in the Golgi apparatus and controls the final step in the creation of alpha (1,2) fucosylated carbhohydrates by the addition of a terminal fucose in an alpha (1,2) linkage. This enzyme is required for the synthesis of the Lewis antigen as well as the H-antigen, a precursor of the A and B antigens of the ABH histo-blood group. The biological function of the fucosylated carbhohydrate products is thought to involve cell-adhesion and interactions with microorganisms. Disruption of this gene impairs development of the olfactory nerve and maturation of the glomerular layer of the main olfactory bulb. Alternative splicing results in multiple transcript variants which encode distinct isoforms. [provided by RefSeq, Dec 2012]
GO function: galactoside 2-alpha-L-fucosyltransferase activity (IDA)
GO process: fucosylation (IDA)
GO component: membrane (IEA)
Domains: Glycosyl transferase, family 11

Name of this entry: Fut1, fucosyltransferase 1 (Mus musculus).